AT4G15080, DHHC-type zinc finger family protein (Arabidopsis thaliana)

Lipid-related gene in the LIPID MAPS Proteome Database (LMP011033). Gene ID 827172. UniProt Q8L5Y5.

Synonyms: DL3585C; FCAALL.183
Alternate names: DHHC-type zinc finger family protein
EC Number: 2.3.1.225
Catalytic Activity: Palmitoyl-CoA + [protein]-L-cysteine = [protein]-S-palmitoyl-L-cysteine + CoA.
Function: Palmitoyl acyltransferase. {ECO:0000250}.
Similarity: Belongs to the DHHC palmitoyltransferase family. {ECO:0000305}.
Similarity: Contains 1 DHHC-type zinc finger. {ECO:0000255 PROSITE-ProRule:PRU00067}.
Subcellular Location: Cell membrane {ECO:0000305}; Multi-pass membrane protein {ECO:0000305}.
GO function: protein-cysteine S-palmitoyltransferase activity (IEA); zinc ion binding (IEA)
GO component: integral component of membrane (IEA); plasma membrane (IDA)
Domains: Zinc finger, DHHC-type, palmitoyltransferase